An enzyme

[Reaction]
- ATP + 4-hydroxytryptamine = ADP + 4-hydroxytryptamine 4-phosphate

[Reactions in KEGG]
- ATP + Psilocin <=> ADP + Psilocybin (R08480)
- ATP + 4-Hydroxytryptamine <=> ADP + Norbaeocystin (R11933)

[Substrates]
- ATP; 4-hydroxytryptamine

[Products]
- ADP; 4-hydroxytryptamine 4-phosphate

[Pathways]
- Indole alkaloid biosynthesis (map00901)
- Metabolic pathways (map01100)
- Biosynthesis of secondary metabolites (map01110)

This enzyme is 4-hydroxytryptamine kinase.
EC 2.7.1.222
Class: Transferases > Transferring phosphorus-containing groups > Phosphotransferases with an alcohol group as acceptor
Systematic name: ATP:4-hydroxytryptamine 4-phosphotransferase
Also called: PsiK

[Comment]
- Also acts on 4-hydroxy-L-tryptophan in vitro. Isolated from the fungus Psilocybe cubensis. Involved in the biosynthesis of the psychoactive compound psilocybin.

[Orthologs]
- 4-hydroxytryptamine kinase (PSIK, K22435)

[History]
- EC 2.7.1.222 created 2017

[References]
- Fricke J et al. Enzymatic Synthesis of Psilocybin. Angew Chem Int Ed Engl 56:12352-12355 (2017) PMID:28763571
